Pathway: L-methionine biosynthesis via de novo pathway
Organism: Shewanella pealeana (strain ATCC 700345 / ANG-SQ1)

Class: Amino-acid biosynthesis

Sub-pathway: O-succinyl-L-homoserine from L-homoserine
Step 1 of 1: Homoserine O-succinyltransferase, gene metAS (Spea_2784), UniProt A8H6B7, EC 2.3.1.46
  L-homoserine + succinyl-CoA = O-succinyl-L-homoserine + CoA [RHEA:22008]
  Location: Cytoplasm
  Function: Transfers a succinyl group from succinyl-CoA to L-homoserine, forming succinyl-L-homoserine.
  Evidence for the pathway: by sequence model
